# Halofenozide
KEGG compound C18791

## Properties
  Formula: C18H19ClN2O2
  Exact mass: 330.1135
  Mol weight: 330.8087

## Classification
  Pesticides > Pesticides > Insect growth regulators > Moulting hormone agonists

## Cross-references
  CAS: 112226-61-6
  PubChem: 124489465
  ChEBI: 38451
  ChEMBL: CHEMBL226969
